mesotrione
Danio rerio, Comparative Toxicogenomics Database, MeSH C432907

Mesotrione results in increased activity of protein:
- cat (PMID 40759372)
